# rapamycin polyketide synthase A/B/C
KEGG ortholog K16420
Symbol: rapA_B_C

Pathways:
  Type I polyketide structures (map01052)

Functional classification:
  KEGG Orthology (KO) > Brite Hierarchies > Protein families: metabolism > Polyketide biosynthesis proteins
  Polyketide biosynthesis proteins > Polyketide synthase (PKS) > Modular type I PKS > cis-AT PKS > Rapamycin PKS

References:
  Schwecke T et al. The biosynthetic gene cluster for the polyketide immunosuppressant rapamycin. Proc Natl Acad Sci U S A 92:7839-43 (1995) PMID:7644502
